# CIB3
Organism: Homo sapiens
Identifier: Q96Q77
Protein name: Calcium and integrin-binding family member 3

Regulation collected from pathway and interaction resources:
1. AR (Androgen receptor) regulates transcription of CIB3 [HTRIdb; PMID 20610535]
2. Binding partners, no direction known: KLF17 [HuRI, IntAct; PMID 25416956, 32296183]; SP4 [HuRI, IntAct; PMID 25416956, 32296183]; TACC3 [HuRI, IntAct; PMID 25416956, 32296183]; TLE5 [HuRI, InnateDB; PMID 25416956]; TRIM2 [HuRI, IntAct; PMID 25416956, 32296183]; ZNF398 [HuRI, IntAct; PMID 25416956, 32296183]

Intercellular roles and location: intracellular